MNXR187529: reaction in the MetaNetX namespace

Reaction: di-trans,octa-cis-undecaprenyl diphosphate + H(+) + a mature peptidoglycan with L,D cross-links (meso-diaminopimelate containing) = a nascent peptidoglycan with L,D cross links (meso-diaminopimelate containing)
Mass and charge balanced.
Compounds:
- di-trans,octa-cis-undecaprenyl diphosphate (MNXM1364683; chebi:58405), C55H89O7P2, charge -3, SMILES CC(C)=CCC/C(C)=C/CC/C(C)=C/CC/C(C)=C\CC/C(C)=C\CC/C(C)=C\CC/C(C)=C\CC/C(C)=C\CC/C(C)=C\CC/C(C)=C\CC/C(C)=C\COP(=O)([O-])OP(=O)([O-])[O-]
- H(+) (MNXM1; mnx:PROTON), H, charge 1, SMILES [H+]
- a mature peptidoglycan with L,D cross-links (meso-diaminopimelate containing) (MNXM744147; seedM:cpd33683), C71H106N13O39*3, charge -4, SMILES [*]O[C@@H]1O[C@H](CO)[C@@H](O[C@@H]2O[C@H](CO)[C@@H](O[*])[C@H](O)[C@H]2NC(C)=O)[C@H](O[C@H](C)C(=O)N[C@@H](C)C(=O)N[C@H](CCC(=O)N[C@@H](CCC[C@@H](NC(=O)[C@H](CCC[C@@H]([NH3+])C(=O)[O-])NC(=O)CC[C@@H](NC(=O)[C@H](C)NC(=O)[C@@H](C)O[C@H]2[C@H](O[C@@H]3O[C@H](CO)[C@@H](O[*])[C@H](O)[C@H]3NC(C)=O)C3COC(O3)[C@@H]2NC(C)=O)C(=O)[O-])C(=O)[O-])C(=O)N[C@H](C)C(=O)[O-])C(=O)[O-])[C@H]1NC(C)=O
- a nascent peptidoglycan with L,D cross links (meso-diaminopimelate containing) (MNXM744143; seedM:cpd32217), C126H196N13O46P2*3, charge -6, SMILES [*]O[C@@H]1O[C@H](CO)[C@@H](O[C@@H]2O[C@H](CO)[C@@H](O[*])[C@H](O)[C@H]2NC(C)=O)[C@H](O[C@H](C)C(=O)N[C@@H](C)C(=O)N[C@H](CCC(=O)N[C@@H](CCC[C@@H](NC(=O)[C@H](CCC[C@@H]([NH3+])C(=O)[O-])NC(=O)CC[C@@H](NC(=O)[C@H](C)NC(=O)[C@@H](C)O[C@@H]2[C@@H](NC(C)=O)[C@@H](OP(=O)([O-])OP(=O)([O-])OC/C=C(/C)CC/C=C(/C)CC/C=C(/C)CC/C=C(/C)CC/C=C(/C)CC/C=C(/C)CC/C=C(/C)CC/C=C(/C)CC/C=C(\C)CC/C=C(\C)CCC=C(C)C)O[C@H](CO)[C@H]2O[C@@H]2O[C@H](CO)[C@@H](O[*])[C@H](O)[C@H]2NC(C)=O)C(=O)[O-])C(=O)[O-])C(=O)N[C@H](C)C(=O)[O-])C(=O)[O-])[C@H]1NC(C)=O

The same reaction in each source database:
- ModelSEED rxn47587: a nascent peptidoglycan with L,D cross links (meso-diaminopimelate containing) = Bactoprenyl diphosphate + a mature peptidoglycan with L,D cross-links (meso-diaminopimelate containing)
